Curated chemical-gene interactions, Comparative Toxicogenomics Database
Organism: organism not stated

Interactions in context:
- the compound binds to and results in decreased activity of [ITGA2B protein binds to ITGB3 protein] (PMID 1605806)

Compound: SK&F 106760 (MeSH C071275)
